Ligand: FIRRM
Organism: Homo sapiens
Protein name: FIGNL1-interacting regulator of recombination and mitosis

Receptors in cell-cell communication lists:
- PLSCR4 (Phospholipid scramblase 4): listed by OmniPath ligrecextra